Mup8 (MGI:MGI:3709619)
Organism: Mus musculus
Type: Gene Ontology causal activity model

Annotated activities:
- Mup8 has no recorded biological process [no data found: GO_REF:0000015]
- Mup8 has obsolete organic cyclic compound binding [direct assay: PMID 21398415]
- Mup8 has odorant binding [direct assay: PMID 21398415]
Other statements:
- Mup8 (located in extracellular region (part of urine)) [direct assay: PMID 21398415]